Regulator: MAPK1 (mitogen-activated protein kinase 1) (part 2 of 5)
Species: Homo sapiens
Database: CollecTRI2
Regulator class: candidate transcription cofactor
Content: signed links from curated resources and from text mining of abstracts (ExTRI2); counts in brackets are statements of an increase or a decrease

Activated targets, continued:
- ITPR1: ExTRI2 (2 up, 1 down); PMID 20843776, 17038520, 26259730, 27658230
- MUC5B (mucin 5B, oligomeric mucus/gel-forming): ExTRI2 (15 up, 1 down); PMID 12624114, 28183201, 21618303, 29604272, 24792379, 25975246, 21832046, 20497020 and 5 more
- FOS: ExTRI2 (215 up, 11 down); PMID 19641137, 23018815, 30103949, 17307136, 16123044, 20331627, 18479823, 17558919 and 214 more
- RAB7A: ExTRI2; PMID 24683188
- NR4A1: ExTRI2 (9 up, 0 down); PMID 11883936, 22186412, 19675165, 10196203, 25657047, 25128602, 18429814, 22002310 and 2 more
- PFKFB4: ExTRI2; PMID 22811469
- ATP6V0D2: ExTRI2; PMID 29626628
- CD4: ExTRI2; PMID 10996849
- ZWINT (ZW10 interacting kinetochore protein): ExTRI2; PMID 28349920
- FOSL2: ExTRI2 (6 up, 0 down); PMID 17105899, 15056714, 23807221, 11884386, 9858556, 10762717, 19282289
- FAIM2: ExTRI2 (3 up, 0 down); PMID 23029562
- OXTR: ExTRI2; PMID 22068927, 28506310
- CD8A: ExTRI2; PMID 27339895
- CDKN2B: ExTRI2 (8 up, 3 down); PMID 31395500, 12592382, 10733595, 15917995, 16169661, 17513607, 22310281, 22461492
- ABCC8: ExTRI2 (2 up, 0 down); PMID 18280666
- WNT11: ExTRI2; PMID 32635983
- GSN: ExTRI2 (2 up, 0 down); PMID 35804959, 24164780
- TACR1: ExTRI2; PMID 17392578
- MMP14 (matrix metallopeptidase 14): ExTRI2 (15 up, 2 down); PMID 25449281, 26362312, 23166329, 17534446, 23354307, 21288898, 19820359, 16934445 and 5 more
- AQP4 (aquaporin 4): ExTRI2 (5 up, 2 down); PMID 31348910, 30914277, 23805198, 20648640, 28752625, 28402976, 24355496
- DOCK2: ExTRI2; PMID 35584329
- PROS1: ExTRI2; PMID 19276185
- ICAM4: ExTRI2; PMID 22147898
- CYP11B2: ExTRI2 (2 up, 0 down); PMID 16527843, 22396488
- CYFIP1 (cytoplasmic FMR1 interacting protein 1): ExTRI2; PMID 28214564
- TRAJ60: ExTRI2; PMID 22357628
- ATF1: ExTRI2 (2 up, 0 down); PMID 26878647, 17082637
- IAPP: ExTRI2 (2 up, 0 down); PMID 21589925, 21116608
- RPS6KA2: ExTRI2 (18 up, 2 down); PMID 18837011, 7592645, 26940993, 25332232, 24403857, 26763532, 19716794, 19514121 and 20 more
- HIF1A: ExTRI2 (94 up, 7 down); PMID 18175225, 17473185, 21980400, 30840308, 31257333, 28545088, 27488040, 36736221 and 90 more
- LCP1: ExTRI2 (2 up, 0 down); PMID 33771880, 33618712, 26631483
- RGCC (regulator of cell cycle): ExTRI2 (2 up, 0 down); PMID 35664796
- IL13RA2: ExTRI2 (4 up, 0 down); PMID 22573806, 11709700, 26116359
- ESRRG: ExTRI2; PMID 24684682, 26005698, 25971350
- DMP1: ExTRI2 (7 up, 0 down); PMID 15601844, 29061354, 21678127, 26062551, 37774945, 27639037
- CXCL16: ExTRI2; PMID 26707275, 23430108
- TGFB3 (transforming growth factor beta 3): ExTRI2 (2 up, 1 down); PMID 18039789, 36771423, 16891311
- PRRX1: ExTRI2; PMID 28737764
- SIRT6: ExTRI2 (6 up, 0 down); PMID 25713071, 25683165, 28393212
- IQGAP2: ExTRI2; PMID 33846302
- FGFR3: ExTRI2 (2 up, 1 down); PMID 21835001, 30344944, 30343534
- TRPV3: ExTRI2 (2 up, 0 down); PMID 29084846
- ARRDC3: ExTRI2; PMID 32634127
- MET (MET proto-oncogene, receptor tyrosine kinase): ExTRI2 (4 up, 1 down); PMID 33151569, 32678845, 19912689, 36915773, 19765730, 24931611
- MAF: ExTRI2; PMID 21163924, 12393904, 24442204
- KLF8: ExTRI2; PMID 26133391
- CD40LG: ExTRI2 (3 up, 2 down); PMID 20346376, 22142890, 23576011, 11086108, 19585516
- IKBKB: ExTRI2 (2 up, 0 down); PMID 23563696, 20659889
- PRKCA: ExTRI2; PMID 12676358
- ID3 (inhibitor of DNA binding 3): ExTRI2 (3 up, 0 down); PMID 11175815, 32760207, 17899540
- ASCL1: ExTRI2; PMID 24501358
- DIO3 (iodothyronine deiodinase 3): ExTRI2; PMID 22823995
- PDCD1LG2: ExTRI2 (6 up, 0 down); PMID 20390427, 34957697, 37828429
- SLC12A2: ExTRI2 (3 up, 0 down); PMID 11909643, 31070932, 26854573
- CSTB: ExTRI2; PMID 38187282
- HRAS: ExTRI2; PMID 25683703, 30051511
- CITED1: ExTRI2 (2 up, 0 down); PMID 30220628, 34864064
- SLC6A6: ExTRI2 (2 up, 0 down); PMID 17371162
- SLC29A1: ExTRI2; PMID 15695555
- TLE4: ExTRI2; PMID 25446531
- MLXIPL: ExTRI2; PMID 28992163
- IL33R: ExTRI2; PMID 28174694
- LIPE (lipase E, hormone sensitive type): ExTRI2 (10 up, 0 down); PMID 11581251, 16155875, 12864745, 20697416, 15034936, 28123945, 34748972, 21701568
- CDX2: ExTRI2 (3 up, 0 down); PMID 19890878, 24953186, 30526365, 21771795
- BAG1: ExTRI2 (7 up, 0 down); PMID 28892778, 26087710, 23708800, 12502846
- KCNA5: ExTRI2; PMID 26477273
- CASP8: ExTRI2 (4 up, 4 down); PMID 27430913, 20404718, 16538383, 16946501, 12736263, 21854868, 12181747
- AGTR1: ExTRI2; PMID 28295305
- ISYNA1: ExTRI2 (6 up, 1 down); PMID 34746026, 22252531, 21174772, 18854222, 32271400, 28432279, 18164123
- RASGRF2 (Ras protein specific guanine nucleotide releasing factor 2): ExTRI2 (2 up, 0 down); PMID 34729119, 27559307
- EZH2: ExTRI2 (5 up, 4 down); PMID 26676756, 21499305, 23116973, 24697523, 20385124, 22222375, 25670862, 30371509
- TRPC6: ExTRI2 (4 up, 0 down); PMID 19546355, 21220918, 35016601
- JUN: ExTRI2 (81 up, 5 down); PMID 17482134, 12704159, 20331627, 25463304, 19778377, 21508335, 14625389, 9277460 and 80 more
- TNFRSF1B: ExTRI2; PMID 25505251, 26019295
- CXCL3: ExTRI2 (8 up, 0 down); PMID 37542037, 22379036, 23438680, 21029417, 33387483, 38031087, 36345403
- BCL2L1: ExTRI2 (25 up, 4 down); PMID 25684043, 12592339, 25548100, 15459189, 12083761, 12652655, 10972974, 37451322 and 19 more
- IL34 (interleukin 34): ExTRI2; PMID 30046005
- DNMT1: ExTRI2 (16 up, 2 down); PMID 23576011, 30363984, 17307743, 30954555, 12632429, 21868513, 24358134, 30696879 and 12 more
- NLRP3: ExTRI2 (7 up, 0 down); PMID 35890097, 35439615, 28598074, 26989816, 35955634, 32630207
- SLC6A3: ExTRI2 (2 up, 0 down); PMID 17267664, 25107591, 25348263
- ARG1: ExTRI2 (5 up, 0 down); PMID 25203596, 34786544, 29422898, 34189964, 29199516, 36726024
- KRT14: ExTRI2 (3 up, 0 down); PMID 26269426, 31654636
- AFP: ExTRI2 (3 up, 0 down); PMID 24535868, 25822740
- LPAR2: ExTRI2; PMID 21686182
- PLK1: ExTRI2 (2 up, 0 down); PMID 22982677, 30655678, 30288059, 38104151
- CCNC: ExTRI2; PMID 17510059
- MBP: ExTRI2 (3 up, 1 down); PMID 12462598, 21248107, 20882567, 23797152, 8830657
- SLC23A2: ExTRI2; PMID 19232538
- ADAMTS2: ExTRI2; PMID 31740729
- RNF126: ExTRI2; PMID 27462466, 32147403, 28383811
- ITGAV: ExTRI2 (5 up, 0 down); PMID 23345412, 36613819, 28905214, 21769870, 28647515, 20558745, 35322299
- FGF8: ExTRI2; PMID 15294862
- NPHP3: ExTRI2; PMID 36498831
- HSPA1B: ExTRI2 (3 up, 1 down); PMID 25712525, 28317868, 29178967, 21325828
- MERTK: ExTRI2; PMID 32865099
- ATL1: ExTRI2 (2 up, 0 down); PMID 37741044, 37425728
- STAT6: ExTRI2 (3 up, 0 down); PMID 17433443
- MYH11: ExTRI2 (4 up, 1 down); PMID 34732321, 29969368, 11443134
- RAF1: ExTRI2 (9 up, 3 down); PMID 15629468, 16527894, 38062349, 22277029, 31518489, 37256945, 30051511, 11971957 and 12 more
- SREBF2: ExTRI2; PMID 14988395, 16211244
- NFE2L2: ExTRI2 (69 up, 6 down); PMID 25337552, 36736221, 23994249, 29864924, 15292179, 30645018, 36716864, 31072358 and 56 more
- TGFBR2: ExTRI2 (4 up, 1 down); PMID 35738634, 25631750, 34657625, 33333125, 23544048
- TSPO: ExTRI2; PMID 20469933
- ONECUT2: ExTRI2; PMID 34839358
- CYBB: ExTRI2 (6 up, 0 down); PMID 28978491, 33440266, 34265295, 29441928, 25968070, 30850160
- PRMT1: ExTRI2; PMID 24121109
- NFAT5: ExTRI2 (9 up, 0 down); PMID 17371162, 25391900, 17003571, 34537377, 28356704
- KLK11: ExTRI2; PMID 18515984
- DLL4: ExTRI2 (10 up, 0 down); PMID 29380370, 28536097, 19816565, 18545664, 29791856
- ERBB2: ExTRI2 (4 up, 2 down); PMID 38170570, 27167206, 17990290, 30365150, 29434871, 16488535, 32495860, 21723941
- SERPINE1: ExTRI2 (47 up, 4 down); PMID 22610405, 17002919, 17379280, 17264880, 20428185, 14631113, 19080373, 17328891 and 41 more
- DNMT3A: ExTRI2 (3 up, 1 down); PMID 12632429, 21980391, 30739244, 31220652
- CSF1R: ExTRI2; PMID 30046005
- TLR6: ExTRI2; PMID 25593648
- CXCR1: ExTRI2; PMID 26362992
- VEGFA: ExTRI2 (217 up, 16 down); PMID 18175225, 17685427, 14597566, 20709526, 20947888, 31698752, 18175936, 25100161 and 189 more
- BID: ExTRI2 (2 up, 1 down); PMID 28691888, 26190261, 35744993, 15302575
- BECN1: ExTRI2 (9 up, 2 down); PMID 22466960, 24416349, 19520853, 35294968, 37493819, 34439521, 36522638, 31433241 and 6 more
- HOXA1: ExTRI2 (4 up, 0 down); PMID 36156069, 36354012, 31138758
- COPS5: ExTRI2; PMID 32994335
- MIR99A: ExTRI2 (3 up, 0 down); PMID 31587482
- FGL2: ExTRI2; PMID 9822700
- OGT: ExTRI2 (3 up, 0 down); PMID 34354953, 30037904, 26318312
- SETD1A: ExTRI2; PMID 34670213
- FSHB: ExTRI2 (10 up, 0 down); PMID 14736735, 16141398, 25519184, 21846488, 26835742, 18653705, 23499786
- DNM1L: ExTRI2 (5 up, 0 down); PMID 22445325, 33152171, 29397067, 31002345, 37232206, 37137343, 24610934, 31412251
- PDX1 (pancreatic and duodenal homeobox 1): ExTRI2 (4 up, 0 down); PMID 31337977, 32690606, 26695692
- GADD45A: ExTRI2 (4 up, 1 down); PMID 11761456, 29515153, 36641231, 11525640, 9593703
- ABL2: ExTRI2; PMID 17131305, 28368422
- GRB2: ExTRI2; PMID 25084755, 37798786
- CNTN1: ExTRI2 (2 up, 0 down); PMID 19027725
- POLD1: ExTRI2; PMID 29331417
- ERN1: ExTRI2 (3 up, 0 down); PMID 32489465, 24240056
- BAG5: ExTRI2; PMID 32583430
- CAPN2: ExTRI2 (10 up, 0 down); PMID 16809781, 14993287, 11319218, 20729206, 12932330, 19568240, 10644690
- SLC9A1: ExTRI2 (9 up, 1 down); PMID 31091671, 20557427, 17209041, 19063706, 25047106, 20471361, 28554535, 19765648 and 5 more
- JAM2: ExTRI2; PMID 30416798
- ZEB2: ExTRI2; PMID 24885194
- CSF1: ExTRI2 (7 up, 0 down); PMID 19895919, 18056041, 25313137, 32091582, 19538937, 21181166
- RHBDD1: ExTRI2; PMID 31693935
- CYP21A2: ExTRI2; PMID 22396488
- MMP19: ExTRI2 (3 up, 0 down); PMID 14708598
- GATA2: ExTRI2; PMID 27545880
- MIR210: ExTRI2 (3 up, 0 down); PMID 23579275, 23831622, 25341039
- GZMB: ExTRI2 (2 up, 0 down); PMID 37584500, 36848930
- HSD3B1: ExTRI2; PMID 36362361
- CLU: ExTRI2; PMID 26988917
- PLD1: ExTRI2 (6 up, 1 down); PMID 18084005, 20188462, 37498407, 20473892, 16723731, 22105357
- SCGB3A1: ExTRI2 (2 up, 0 down); PMID 15811345, 18978304
- S100A9: ExTRI2; PMID 37354780
- NTN1: ExTRI2; PMID 24333914
- MAP2: ExTRI2 (2 up, 0 down); PMID 35987383, 12462598, 20935515, 25348263
- VDR (vitamin D receptor): ExTRI2 (8 up, 2 down); PMID 15930183, 15331595, 15504345, 16103106, 28958711, 17088408
- PLVAP: ExTRI2 (2 up, 0 down); PMID 30394679
- AMIGO2: ExTRI2 (2 up, 0 down); PMID 27446084
- SPP1: ExTRI2 (37 up, 0 down); PMID 20056194, 32865099, 11716472, 24496382, 22814749, 18712054, 19798549, 25150530 and 21 more
- MLIP: ExTRI2 (2 up, 0 down); PMID 12381673, 12816758
- CEBPA: ExTRI2 (5 up, 3 down); PMID 12270934, 15367685, 16106045, 22805337, 24598670, 26085110, 33263949, 35420998 and 2 more
- LITAF: ExTRI2; PMID 26918116
- RARRES2: ExTRI2 (3 up, 0 down); PMID 27792771
- DGCR8: ExTRI2; PMID 24239349, 26202964
- ITGB1: ExTRI2 (21 up, 1 down); PMID 31986415, 27654511, 18240216, 20956544, 25990368, 21620958, 30021392, 34913072 and 12 more
- CNR2 (cannabinoid receptor 2): ExTRI2; PMID 25855725, 37361232
- HSDL2: ExTRI2; PMID 35193614
- ST3GAL5: ExTRI2 (3 up, 0 down); PMID 17464189
- ADAM17: ExTRI2 (14 up, 2 down); PMID 26514426, 20679348, 12058067, 37271223, 20506406, 20087163, 34070180, 32197276 and 7 more
- GPX1: ExTRI2; PMID 22307228
- IL17C: ExTRI2; PMID 25492478
- NFKBIA: ExTRI2; PMID 15916859, 14684387
- S100A4: ExTRI2 (2 up, 0 down); PMID 37400459, 23383075
- TBR1: ExTRI2; PMID 16564547
- MME: ExTRI2 (4 up, 0 down); PMID 29932983, 12137745, 22767595
- ALOX5: ExTRI2 (10 up, 1 down); PMID 20554538, 36682398, 36849252, 33664584, 19586628, 24860872, 15907806, 35392553 and 2 more
- NFATC4: ExTRI2 (2 up, 0 down); PMID 15657420, 11044444
- SGK1: ExTRI2 (2 up, 0 down); PMID 11260269, 35975983, 34741867
- FOXO1: ExTRI2 (7 up, 0 down); PMID 23888319, 17113751, 35453780, 36475746, 30728292, 21902673, 21747041, 22392184 and 4 more
- COL10A1: ExTRI2; PMID 25091567
- CXCL12: ExTRI2 (9 up, 0 down); PMID 23042611, 21465475, 35145397, 17169599, 16782208, 19745163
- PODXL: ExTRI2; PMID 35711462
- MMRN1: ExTRI2; PMID 15253728
- CHRM3: ExTRI2; PMID 36614038
- CD9 (CD9 molecule): ExTRI2; PMID 22579611
- MIR373: ExTRI2 (2 up, 0 down); PMID 32057176
- MMP11: ExTRI2 (3 up, 0 down); PMID 16877520, 19093255, 19125248
- LAMP1: ExTRI2; PMID 18701486
- KRT20: ExTRI2 (2 up, 0 down); PMID 15944291
- MVP: ExTRI2; PMID 30577630, 35433709
- ANGPT1: ExTRI2; PMID 22508858
- UCA1: ExTRI2; PMID 31106658
- PLA2G1B: ExTRI2 (14 up, 0 down); PMID 20403177, 10897414, 10807665, 27977772, 10364264, 9336344, 10438714, 30832204 and 6 more
- TET3: ExTRI2; PMID 32014008
- TERT: ExTRI2 (4 up, 0 down); PMID 27911794, 33483600, 35711680, 12037663
- MAP2K1: ExTRI2 (6 up, 1 down); PMID 26163823, 38062349, 37482350, 23735655, 28851708, 9799732, 35468097, 29330049 and 6 more
- MGMT: ExTRI2 (3 up, 1 down); PMID 21957016, 33209885
- KRT5: ExTRI2; PMID 31654636
- MTA2: ExTRI2; PMID 24801752
- MKNK2: ExTRI2 (3 up, 0 down); PMID 23710261, 28164761, 17903173, 26668315
- ATR: ExTRI2 (5 up, 0 down); PMID 19584262, 16186792, 23832672, 20840867
- MT2A: ExTRI2; PMID 17485079
- HAVCR1: ExTRI2 (2 up, 0 down); PMID 33748286, 17898236
- CBX4: ExTRI2; PMID 34458005
- GRIN2C: ExTRI2 (2 up, 0 down); PMID 22586091
- ADAM10: ExTRI2 (5 up, 0 down); PMID 22423111, 28003340, 29615891, 33935689, 34958017, 25491598, 29710396
- BCL2A1: ExTRI2 (2 up, 0 down); PMID 15860794, 34164486
- CFLAR: ExTRI2 (6 up, 1 down); PMID 11925448, 11157988, 23371318, 11741321, 21543344, 19426671, 14581487
- S1PR1: ExTRI2; PMID 21686182
- IGFBP7: ExTRI2; PMID 19919630
- KRT16: ExTRI2 (3 up, 1 down); PMID 16214953, 26269426, 17623675, 30942529
- UCHL1: ExTRI2; PMID 25578779
- PEPD: ExTRI2; PMID 17169973, 15661571
- ENTPD1: ExTRI2 (2 up, 0 down); PMID 20178980
- VLDLR: ExTRI2 (2 up, 0 down); PMID 19224153, 15587387
- SOD2: ExTRI2 (6 up, 1 down); PMID 31751919, 20353787, 32228565, 33842406, 24727615, 23536361
- CCL22: ExTRI2 (3 up, 1 down); PMID 19756997, 26340260, 25315214, 25834353
- EGF: ExTRI2 (2 up, 0 down); PMID 36343453, 10753873
- ABCC9: ExTRI2; PMID 25064694
- NPTX2: ExTRI2; PMID 20212045
- GAL: ExTRI2; PMID 12391846
- VEGFC: ExTRI2 (10 up, 1 down); PMID 23424645, 30790501, 25948790, 25002834, 37286356, 29452214, 21805479
- EPO: ExTRI2; PMID 28744650, 25792071, 34502385
- CD86 (CD86 molecule): ExTRI2 (5 up, 0 down); PMID 11823508, 28235615, 18303184, 15467214, 30174523
- FADD: ExTRI2 (4 up, 1 down); PMID 16538383, 30003929, 18710416, 30423425
- PRAP1: ExTRI2 (2 up, 0 down); PMID 25245054
- ITCH (itchy E3 ubiquitin protein ligase): ExTRI2; PMID 35233032
- CCL7: ExTRI2 (5 up, 0 down); PMID 31518371, 12854631, 16978723, 25143444
- MYLK3: ExTRI2 (3 up, 0 down); PMID 37723567, 25333338, 14500714
- SLCO3A1: ExTRI2 (2 up, 0 down); PMID 34971708
- KDR: ExTRI2 (10 up, 2 down); PMID 36206955, 17120184, 17211450, 25109823, 29904943, 22707147, 29333385, 27486270 and 2 more
- CFH: ExTRI2; PMID 23938460
- LILRB4: ExTRI2; PMID 31798578
- SLC5A1 (solute carrier family 5 member 1): ExTRI2 (2 up, 0 down); PMID 30715251
- NOTCH3: ExTRI2 (9 up, 0 down); PMID 27248323, 30081092, 23924696, 31886938
- XRCC6: ExTRI2; PMID 24676782
- SH3GL2: ExTRI2; PMID 20512084
- LAMC1: ExTRI2; PMID 20943765
- GLO1: ExTRI2; PMID 25569448
- DDIT4: ExTRI2; PMID 33322202
- BIRC5: ExTRI2 (5 up, 3 down); PMID 30684529, 23482492, 37934103, 26418219, 20807437, 12083761, 29914872, 26318819
- IDE: ExTRI2 (2 up, 1 down); PMID 29932983, 34644519, 38125359
- CCL4: ExTRI2 (4 up, 0 down); PMID 30874621, 18802359, 22431646
- SULT2A1: ExTRI2 (3 up, 0 down); PMID 28174694
- CCL15: ExTRI2; PMID 19883904
- HK2: ExTRI2 (3 up, 0 down); PMID 31718692, 36403721, 37854321
- EPHA2: ExTRI2; PMID 30583071, 36362153, 31887630
- ITGB2: ExTRI2 (3 up, 0 down); PMID 11099490, 11641250, 15115659
- ICOSLG: ExTRI2; PMID 34185422
- LMO4: ExTRI2 (2 up, 0 down); PMID 17524392
- FMR1: ExTRI2; PMID 27683117
- TRPV2 (transient receptor potential cation channel subfamily V member 2): ExTRI2; PMID 26416880
- CCL17: ExTRI2 (3 up, 0 down); PMID 17317108, 32608482, 20138154, 25219597
- NRAS: ExTRI2 (2 up, 0 down); PMID 25683703, 10086335
- ADAMTS12: ExTRI2 (2 up, 0 down); PMID 30903650
- VTCN1: ExTRI2 (3 up, 0 down); PMID 32417396, 34839353
- CX3CL1: ExTRI2 (3 up, 1 down); PMID 24788416, 19891735, 18239149, 24092775
- CRP: ExTRI2 (3 up, 0 down); PMID 30633345
- IFNAR2: ExTRI2; PMID 23878189
- BTF3P11: ExTRI2; PMID 17331472
- IL6: ExTRI2 (212 up, 15 down); PMID 26018840, 22951300, 27881147, 32808296, 32547316, 22301607, 21054880, 28214858 and 193 more
- PREX1: ExTRI2 (4 up, 0 down); PMID 27418645
- CEMP1: ExTRI2 (4 up, 0 down); PMID 35442377, 20440482
- ELK3 (ETS transcription factor ELK3): ExTRI2 (3 up, 0 down); PMID 27959451, 27427904
- TTR: ExTRI2; PMID 37688511
- DUSP14: ExTRI2; PMID 18786515
- CYP1A1: ExTRI2 (4 up, 1 down); PMID 15272135, 33393179, 29545172, 18078826, 15698582
- IL25: ExTRI2 (3 up, 0 down); PMID 20514301, 25903653
- TMEM267: ExTRI2; PMID 37817112
- PFAS: ExTRI2; PMID 32485148
- CXCR5: ExTRI2 (5 up, 0 down); PMID 11211936, 29844827
- TNFRSF11B: ExTRI2 (6 up, 5 down); PMID 25255977, 17120184, 17501665, 32367591, 15780952, 19206164, 30192012, 22579611 and 3 more
- GLS2: ExTRI2; PMID 37479689
- APOBEC3G: ExTRI2 (2 up, 0 down); PMID 15297452, 28509877, 19585516
- TYMP: ExTRI2 (10 up, 0 down); PMID 24027750, 19330019, 23975242, 29495622, 21444628, 23299493
- CXCL8: ExTRI2 (349 up, 6 down); PMID 20591071, 15622447, 14657869, 22411631, 25389768, 15668028, 11435224, 33581128 and 291 more
- CDCP1: ExTRI2 (3 up, 0 down); PMID 22315226, 24939643
- GLUL: ExTRI2 (2 up, 0 down); PMID 30075820, 35295462
- SLC18A2: ExTRI2; PMID 28627368
- OLIG2: ExTRI2 (3 up, 0 down); PMID 7715438, 22901811, 18093741, 33833342
- LPAR1: ExTRI2; PMID 21686182
- KCNA3: ExTRI2; PMID 36100082, 12961089
- GPLD1: ExTRI2 (5 up, 1 down); PMID 20693286, 10529371, 17609523, 21693622, 16214133, 11230346
- TGFA: ExTRI2 (2 up, 0 down); PMID 16581947, 30916164, 36343453
- ELK1: ExTRI2 (44 up, 1 down); PMID 15576363, 14729955, 8996240, 10813377, 22065579, 20680465, 25122124, 12887893 and 45 more
- NUPR1: ExTRI2 (2 up, 0 down); PMID 29763915
- KIF15: ExTRI2 (2 up, 0 down); PMID 36137220
- HTRA3: ExTRI2 (2 up, 0 down); PMID 19951697
- TUBB3: ExTRI2 (4 up, 0 down); PMID 22037456, 26373733
- SYT17: ExTRI2; PMID 26672753
- PLAUR: ExTRI2 (20 up, 1 down); PMID 21304107, 32911323, 21937508, 14660675, 16467878, 22221673, 24807674, 23747719 and 15 more
- HEY2: ExTRI2; PMID 18545664
- POSTN: ExTRI2 (2 up, 0 down); PMID 27553766, 35366885, 25173938
- ARRB1: ExTRI2 (3 up, 1 down); PMID 23188799, 10347142, 12186555, 33129195
- BNIP3: ExTRI2 (7 up, 1 down); PMID 30056271, 16954213, 25052749, 25968887, 22241963, 29636771, 33795637, 28151469
- CALCRL: ExTRI2; PMID 34911614, 18097475
- RPSA: ExTRI2; PMID 20491781
- GRIA2 (glutamate ionotropic receptor AMPA type subunit 2): ExTRI2; PMID 20037575
- COPS6: ExTRI2 (2 up, 0 down); PMID 32134157, 26267535
- ALOX12: ExTRI2 (2 up, 0 down); PMID 11914583
- TNS4: ExTRI2; PMID 23625726
- SLC67A1: ExTRI2 (2 up, 0 down); PMID 35411243
- LCK: ExTRI2; PMID 12899942
- RPS6KA3: ExTRI2 (10 up, 1 down); PMID 12796492, 26398944, 16217014, 31207212, 30356079, 25014166, 27082640, 28331335 and 19 more
- BIRC7: ExTRI2; PMID 32359099
- TDO2: ExTRI2; PMID 36467776
- SMAD4: ExTRI2 (2 up, 0 down); PMID 26109723, 15816850, 11371552, 12801888, 35895826
- DCLK1: ExTRI2; PMID 36369000
- VGF: ExTRI2; PMID 36550125
- MIR130B: ExTRI2; PMID 25355277
- CXCL13: ExTRI2 (3 up, 0 down); PMID 37422020, 32862188, 29844827
- EZR: ExTRI2 (2 up, 0 down); PMID 28939985, 23755307
- CPEB1: ExTRI2; PMID 26095361
- SNAI2: ExTRI2 (30 up, 9 down); PMID 25728945, 29393450, 19920183, 28656234, 29434190, 36276640, 25855378, 23554977 and 29 more
- ATF2: ExTRI2 (11 up, 1 down); PMID 31075732, 22832115, 33178766, 23836369, 15777784, 15784503, 12110590, 15992362 and 10 more
- TSPAN8: ExTRI2; PMID 31933886
- DPYSL2: ExTRI2; PMID 15207709
- SELE: ExTRI2 (7 up, 0 down); PMID 21288261, 15339908, 16644474, 35265067, 17126899, 26659566
- TGIF1: ExTRI2; PMID 18441095
- CCR6: ExTRI2 (2 up, 0 down); PMID 25201147, 34716498
- TARDBP: ExTRI2; PMID 28167528, 21819629
- MAPK13: ExTRI2; PMID 23878395
- LDLR (low density lipoprotein receptor): ExTRI2 (34 up, 4 down); PMID 9624172, 16211244, 25106868, 19007237, 12730303, 23116706, 28181408, 30335889 and 17 more
- NTF3: ExTRI2; PMID 31348907
- MIF: ExTRI2 (6 up, 0 down); PMID 20727156, 16188240, 31608058, 15064733
- PDP1: ExTRI2; PMID 22105806, 21852536
- CCNA2: ExTRI2 (8 up, 1 down); PMID 24874276, 15297603, 20300579, 20857402, 21764057, 21698152, 15632311, 22982677 and 4 more
- ST6GAL1: ExTRI2; PMID 19048108
- BCRP1: ExTRI2; PMID 32992085
- SPHK1: ExTRI2 (4 up, 1 down); PMID 33931106, 20522783, 18401414, 16571380, 25482303, 22833671, 14729073
- DNASE1L3 (deoxyribonuclease 1L3): ExTRI2; PMID 32188756
- CD209: ExTRI2 (4 up, 0 down); PMID 32187550, 22675249
- TBX21: ExTRI2 (3 up, 0 down); PMID 16951314, 35163468, 24489097
- CAMP: ExTRI2 (5 up, 0 down); PMID 15261456, 21742013, 21762664, 21035435, 19439978
- SFTPD: ExTRI2 (2 up, 0 down); PMID 19010548
- IL1RN: ExTRI2 (4 up, 0 down); PMID 20876102, 24705413, 11402003, 10880443
- ITGA4 (integrin subunit alpha 4): ExTRI2; PMID 18240216
- IL33 (interleukin 33): ExTRI2 (12 up, 2 down); PMID 27060290, 34160728, 27348082, 23764374, 20689058, 32044300, 29691371, 32462548 and 3 more
- FGFR1: ExTRI2 (2 up, 0 down); PMID 27639037, 31013829, 34165368, 23405013
- PEG3: ExTRI2; PMID 36451866
- NUCB2: ExTRI2; PMID 20427483
- GAST: ExTRI2 (10 up, 1 down); PMID 23765435, 21029692, 29379775, 21509655, 9797369, 9918860, 22287591, 12821943
- YAP1: ExTRI2 (13 up, 1 down); PMID 30142376, 27913436, 36198276, 29693249, 33610907, 34103493, 28537892, 30685085 and 7 more
- DUSP6: ExTRI2 (44 up, 14 down); PMID 16831426, 18694935, 11284696, 30684529, 23965468, 22535643, 26818088, 35863745 and 42 more
- GCK: ExTRI2; PMID 17264162
- PRSS22: ExTRI2 (2 up, 0 down); PMID 36414640, 24980078
- BIRC3: ExTRI2; PMID 23597429
- PGK1: ExTRI2; PMID 30392930
- SLC1A3: ExTRI2 (5 up, 0 down); PMID 28812276, 25052197, 24206109
- TNFRSF13C: ExTRI2 (2 up, 0 down); PMID 29686680
- CCL8: ExTRI2; PMID 18981157, 31518371
- ALPP: ExTRI2 (13 up, 1 down); PMID 33535103, 19283726, 15963981, 30012495, 18060526, 15013846, 37774945, 26142632 and 11 more
- CREM: ExTRI2 (2 up, 0 down); PMID 16357326, 26835742
- SMAD2: ExTRI2; PMID 23295196
- MAPRE2 (microtubule associated protein RP/EB family member 2): ExTRI2; PMID 33755094
- SFTPC (surfactant protein C): ExTRI2 (2 up, 0 down); PMID 12829451, 30887098
- BSG: ExTRI2 (12 up, 2 down); PMID 18647594, 33178600, 21039753, 25625234, 21327328, 21641389, 22280229, 19561311
- CXCL5: ExTRI2; PMID 29901120, 21029417
- MIR126: ExTRI2 (2 up, 0 down); PMID 33188851
- IL4: ExTRI2 (16 up, 2 down); PMID 12594266, 21989417, 31076725, 17433443, 16172258, 12594849, 37827277, 30971059 and 5 more
- EIF4G2: ExTRI2; PMID 28214564
- EPGN: ExTRI2; PMID 28405735
- ICOS: ExTRI2; PMID 16880206, 30448635
- COL1A1: ExTRI2 (4 up, 2 down); PMID 25157462, 24496382, 23159876, 36123596, 32996643, 33238752, 31385019
- SLC17A6: ExTRI2; PMID 20212045
- NRP1: ExTRI2 (4 up, 0 down); PMID 12618892, 15161648, 20141840, 12910515
- TGM2: ExTRI2 (2 up, 1 down); PMID 12604597, 34014552, 21525012
- TRHR: ExTRI2 (2 up, 0 down); PMID 25278044
- GNRHR: ExTRI2 (2 up, 0 down); PMID 10194763, 12586760, 24055558, 22808094
- PSEN1: ExTRI2; PMID 37302068
- TGFBI: ExTRI2 (3 up, 1 down); PMID 20863486, 35008910, 34890285
- SP4: ExTRI2 (2 up, 0 down); PMID 28154524
- NQO1: ExTRI2 (14 up, 2 down); PMID 18752316, 28000844, 22260728, 26762064, 33610678, 31887452, 23219897, 26689473 and 7 more
- SNCA: ExTRI2 (3 up, 0 down); PMID 20074637, 12062470
- DLX5: ExTRI2; PMID 29057206
- FST (follistatin): ExTRI2; PMID 19533841
- KRT19: ExTRI2 (2 up, 0 down); PMID 25342465, 26682158
- KLK4: ExTRI2; PMID 18515984
- ADRB2: ExTRI2 (4 up, 0 down); PMID 15030175, 20237834, 26526356
- URGCP: ExTRI2; PMID 26657209
- CYCS: ExTRI2; PMID 23129526
- SBSN: ExTRI2; PMID 30919591
- DNAJB9: ExTRI2; PMID 25146923
- MAPK14: ExTRI2 (5 up, 3 down); PMID 37849727, 11971971, 22294037, 23076500, 10652349, 26586997, 29210287, 33908440 and 2 more
- CXCL2: ExTRI2 (7 up, 0 down); PMID 27188729, 27545880, 35074346, 20477948, 26259787, 33979551, 22431646, 30034618
- ULBP3: ExTRI2 (2 up, 0 down); PMID 19048119
- MIR132: ExTRI2 (3 up, 0 down); PMID 19958814, 25079084
- HOXA5 (homeobox A5): ExTRI2; PMID 34098726
- CCR2: ExTRI2 (3 up, 0 down); PMID 17464174, 36475068
- ROS1: ExTRI2; PMID 32347292
- TFF1: ExTRI2; PMID 19281788
- NPPA: ExTRI2 (7 up, 1 down); PMID 11382751, 7499296, 27768722, 10664445, 8589450, 23916614, 34644519, 24507643
